Organism: Homo sapiens
Source: PanglaoDB, organ

Members (117):
- ADAMTS5, ANXA4, APOE, AQP4, ATG4B, B3GALT2, CA2, CABP5, CACNA2D3, CACNA2D4, CALB2, CCDC136, CD44, CHGA, CLU, CNR2, CNTN4, CNTNAP2, COL11A1, COL1A1, COL2A1, COL3A1, COL4A2, COL5A1, COL6A1, COL9A1, CPLX3, CRB1, CROT, CRX, CRYM, DAPL1, DBI, DKK3, FRMD3, GABRA1, GABRG2, GLS, GLUL, GNAI2, GNB3, GNG13, GPR179, GPR37, GRM6, GSTM5, GSTT1, HES1, HSPA12A, IL33
- IL6, ISL1, ITM2B, KCNJ10, KCNJ2, KCNMA1, KIT, LGR5, LIN7A, LRTM1, MSI1, NDNF, NEFH, NEUROD4, NLK, NOTCH1, NR2E3, NRL, NTNG1, OTX2, P28651, PAX6, PCBP3, PCP2, PDC, PDE6G, PRDX6, PRKCA, PROX1, Q8BG89, Q8K442, Q9WVT6, QPCT, RAX, RCVRN, RD3L, RDH10, RHO, RLBP1, RNF152, RNPC3, ROM1, S100A16, SAG, SEBOX, SFTPA1, SIX3, SIX6, SLC1A3, SLC38A3
- SLC38A5, SLC6A1, SLITRK2, SOX2, SOX9, SPC25, STRIP2, STX3, SYNE1, SYNPR, TLR2, TPBG, TRNP1, VEGFA, VSTM2B, VSX2, ZBED4

Category: Eye